Telithromycin Action Pathway
Source: PathBank, through Pathway Commons. Organism: Homo sapiens.
Genes (0): 
Small molecules (3): ATP; adenosine 5'-monophosphate; diphosphate(4-)
The pairs below are inferred automatically from reactions and complexes. Any citations are for those, not for the pair itself.

Binary relations derived from the pathway's reactions:
ATP is used to produce adenosine 5'-monophosphate, diphosphate(4-).